Pathway figure: Functional and biological properties of the nuclear receptor coregulator PELP1/MNAR
Paper: Functional and biological properties of the nuclear receptor coregulator PELP1/MNAR . Ratna K. Vadlamudi, et al. Nucl Recept Signal. 2007;5:e004. PMC1876599, F3
Text mining of the figure suggests these Homo sapiens genes: GRB2, GPT, RAF1, STAT3, SUMO2, MTA1, BCAS2, HDAC2, FHL2, PELP1, AR

Caption: PELP1 participation in multiple stages of nuclear receptor (genomic and nongenomic) signaling pathways suggests that PELP1 deregulation likely contributes to the development of hormonal independence, tumorigenesis and metastasis.
